# TBXAS1
Organism: Homo sapiens
Identifier: P24557
Protein name: Thromboxane-A synthase

Regulation collected from pathway and interaction resources:
1. EP300 (Histone acetyltransferase p300) acts on TBXAS1 [NRF2ome; PMID 14565864]
2. PPARG (Peroxisome proliferator-activated receptor gamma) inhibits TBXAS1 [SPIKE; PMID 10930400]
3. NFE2 (Transcription factor NF-E2 45 kDa subunit) induces transcription of TBXAS1 [ARACNe-GTEx, ExTRI, HTRI, HTRIdb, NTNU.Curated, ReMap, DoRothEA confidence B; PMID 11956185, 14565864]
4. NFE2L2 (Nuclear factor erythroid 2-related factor 2) induces transcription of TBXAS1 [ExTRI, GEREDB, ReMap, SIGNOR, DoRothEA confidence D; PMID 14565864, 23766848]
5. BACH1 (Transcription regulator protein BACH1) induces transcription of TBXAS1 [ExTRI, NTNU.Curated; PMID 14565864]
6. EP300 (Histone acetyltransferase p300) induces transcription of TBXAS1 [SIGNOR, TRRUST; PMID 14565864]
7. ETS1 (Protein C-ets-1) inhibits (majority of sources) or activates TBXAS1 [RegNetwork, SIGNOR, TRED, TRRUST, DoRothEA confidence A; PMID 14586398]
8. FOXP3 (Forkhead box protein P3) regulates transcription of TBXAS1 [HTRIdb; PMID 20554955]
9. NFE2L3 (Nuclear factor erythroid 2-related factor 3) induces transcription of TBXAS1 [ExTRI, NTNU.Curated; PMID 14565864]
10. NRF1 (Nuclear respiratory factor 1) induces transcription of TBXAS1 [ExTRI, NTNU.Curated; PMID 14565864]
11. PPARG (Peroxisome proliferator-activated receptor gamma) induces transcription of TBXAS1 [ExTRI, NTNU.Curated; PMID 10930400]
12. TP53 (Cellular tumor antigen p53) represses transcription of TBXAS1 [RegNetwork, SIGNOR, TFactS, TRED, TRRUST, DoRothEA confidence A; PMID 14586398]
13. Transcription factors without a cited paper, each regulates transcription of TBXAS1: SPI1 [ARACNe-GTEx, PAZAR, ReMap, RegNetwork, TRED, DoRothEA confidence A]
14. hsa-miR-34b-3p targets the mRNA of TBXAS1 [miRTarBase; PMID 24115277]

Intercellular roles and location: extracellular, intracellular, receptor, transmembrane